EC 7.3.2.1: ABC-type phosphate transporter (BRENDA) (part 3 of 4)

Remy, E.; Cabrito, T.R.; Batista, R.A.; Teixeira, M.C.; Sa-Correia, I.; Duque, P. The Pht1;9 and Pht1;8 transporters mediate inorganic phosphate acquisition by the Arabidopsis thaliana root during phosphorus starvation (2012), New Phytol., 195, 356-371.
Organisms: Arabidopsis thaliana, Arabidopsis thaliana Col-0
Protein: genes pht1;8 and pht1;9 [Arabidopsis thaliana, Arabidopsis thaliana Col-0]
Function: malfunction (null pht1;9 alleles exhibit exacerbated responses to prolonged phosphate limitation and enhanced tolerance to arsenate exposure, whereas Pht1;9 overexpression induces the opposite phenotypes. Strikingly, Pht1;9 ? Pht1;8 silencing lines display more pronounced defects than the pht1;9 mutants) [Arabidopsis thaliana]; physiological function (the Pht1;9 and Pht1;8 transporters play similar roles during phosphate deficiency and arsenate exposure, they participate in phosphate acquisition and arsenate uptake. Plasma membrane-localized transporter Pht1;9 mediates high-affinity phosphate ?H+ symport activity and is highly induced in phosphate-starved Arabidopsis roots) [Arabidopsis thaliana]
Expression: up-regulated (Pht1;9 is induced by phosphate starvation) [Arabidopsis thaliana]
Localisation: plasma membrane (Pht1;9) [Arabidopsis thaliana]
Source tissue: no expression of Pht1;9 in shoots [Arabidopsis thaliana]; root (Pht1;9 is highly expressed in phosphate-starved roots) [Arabidopsis thaliana]
Variants: heterologous functional expression of the Pht1;9 transporter in Saccharomyces cerevisiae strain BY4741 DELTApho84 mutant, which shows growth limitation under phosphate starvation, and complementation, expression?subcellular localization studies, reverse genetics approaches in planta, and generation of double Pht1;9?Pht1;8 silencing lines [Arabidopsis thaliana]
Cloning: expression in transgenic Arabidopsis thaliana plants by Agrobacterium tumefaciens strain EHA105 transfection method, expression of recombinant GFP- and YFP-tagged Pht1;9 in Arabidopsis thaliana protoplasts via polyethylene glycol transformation [Arabidopsis thaliana]
Names used: Pht1;8 transporter [Arabidopsis thaliana]; Pht1;9 transporter [Arabidopsis thaliana]

Preuss, C.P.; Huang, C.Y.; Tyerman, S.D. Proton-coupled high-affinity phosphate transport revealed from heterologous characterization in Xenopus of barley-root plasma membrane transporter, HvPHT1;1 (2011), Plant Cell Environ., 34, 681-689.
Organisms: Hordeum vulgare
Protein: LOC123447262 (Q8H6E0) (cv. Clipper and cv. Sahara)
Natural substrates and products: ATP + H2O + phosphate/out -> ADP + phosphate + phosphate/in (proton-coupled phosphate transport)
Substrates and products: ATP + H2O + phosphate/out -> ADP + phosphate + phosphate/in; HvPHT1;1 shows preferential selectivity for phosphate and arsenate, but no transport of the other oxyanions SO42- and NO3-
KM: negative voltage Michaelis-Menten kinetics data, overview; 0.0019 mM for phosphate/out (pH 7.5, temperature not specified in the publication)
Function: physiological function (HvPHT1;1 is a high-affinity phosphate transporter involved in uptake of phosphate from soil solution under low phosphate conditions)
Expression: up-regulated (the HvPHT1;1 gene is largely induced by phosphate starvation)
Localisation: PHT1;1 subcellular localization study, overview; plasma membrane
Source tissue: cell-specific expression pattern of PHT1;1; root (PHT1;1 is highly expressed in root segments with dense hairs and less root tips); root hair
Variants: HvPHT1;1 activity analysis in Xenopus laevis oocytes via cRNA-injection, low external sodium concentration is critical for phosphate transporter characterization in Xenopus laevis oocytes
pH optimum: 6-7.5 (assay at)
Cloning: expression of HvPHT1;1 in Allium cepa epidermal cell plasma membranes from gateway-enabled pMDC83 vector with HvPHT1;1 being placed in-frame, upstream of the mGFP6 gene
Names used: HvPHT1;1

Nagarajan, V.K.; Jain, A.; Poling, M.D.; Lewis, A.J.; Raghothama, K.G.; Smith, A.P. Arabidopsis Pht1;5 mobilizes phosphate between source and sink organs and influences the interaction between phosphate homeostasis and ethylene signaling (2011), Plant Physiol., 156, 1149-1163.
Organisms: Arabidopsis thaliana
Inhibitors (-): phosphate deficiency results in significant reductions in the total shoot phosphate accumulation in all genotypes. The shoot fresh weight of the wild type grown on arsenate is 42% compared with that of untreated wild-type seedlings
Function: malfunction (Pht1;5-defective mutants show reduced phosphate allocation to shoots and elevated transcript levels for several phosphate starvation-response genes under low-phosphate conditions, under phosphate-replete conditions, pht1;5-1 has higher shoot phosphate content compared to the wild-type but has reduced phosphate content in roots. Overexpression of Pht1;5 affects the distribution and remobilization of phosphate between source and sink. Constitutive overexpression of Pht1;5 has the opposite effect on phosphate distribution: namely, lower phosphate levels in shoots and higher phosphate content in roots compared to the wild-type. Pht1;5 overexpression also results in altered phosphate remobilization, as evidenced by a greater than 2fold increase in the accumulation of phosphate in siliques, premature senescence, and an increase in transcript levels of genes involved in phosphate scavenging. Furthermore, Pht1;5 overexpressors exhibit increased root hair formation and reduced primary root growth that could be rescued by the application of silver nitrate, an ethylene perception inhibitor, or aminoethoxyvinylglycine, an ethylene biosynthesis inhibitor, respectively. Ethylene signaling in modulating the primary root and root hair phenotypes of Pht1;5 overexpression lines, overview); physiological function (Arabidopsis thaliana Pht1;5 is implicated in mobilizing stored phosphate out of older leaves, it mobilizes phosphate between source and sink organs and influences the interaction between phosphate homeostasis and ethylene signaling. Pht1;5 is involved in the mobilization of phosphate from shoots to roots during high-phosphate conditions, remobilization of phosphate from senescing to metabolically active parts of the plant)
Source tissue: cauline leaf; flower (very low expression level of Pht1;5); root; rosette leaf; seedling (the shoot fresh weight of the wild type grown on arsenate is 42% compared with that of untreated wild-type seedlings); shoot
Variants: construction of Pht1;5 deletion and overexpression mutants, phenotypes, detailed overview. Pht1;5 overexpression alters Root hair development and primary root growth in association with ethylene signaling
Names used: inorganic phosphate transporter; Pht1;5; Pi transporter

Irigoyen, S.; Karlsson, P.M.; Kuruvilla, J.; Spetea, C.; Versaw, W.K. The sink-specific plastidic phosphate transporter PHT4;2 influences starch accumulation and leaf size in Arabidopsis (2011), Plant Physiol., 157, 1765-1777.
Organisms: Arabidopsis thaliana
Protein: ANTR3 (Q7XJR2) (PHT4;2; gene pht4;2)
Function: malfunction two independent T-DNA insertion lines from the SALK collection lacking a functional PHT4;2 allele, i.e. pht4;2-1 and pht4;2-2 mutant plants show altered activity and increased biomass due to increased leaf sizes, as well as altered starch accumulation, compared to the wild-type enzyme, phenotypes, overview; physiological function PHT4;2 contributes to phosphate transport in isolated root plastids
Localisation: chloroplast; plastid root
Source tissue: leaf; PHT4;2 is expressed in multiple sink organs but is nearly restricted to roots during vegetative growth; root
Subunits: x * 35000, SDS-PAGE, x * 50500, about, processed enzyme, sequence calculation
Molecular weight: 35000 x * 35000, SDS-PAGE, x * 50500, about, processed enzyme, sequence calculation; 50500 x * 35000, SDS-PAGE, x * 50500, about, processed enzyme, sequence calculation
Cloning: gene pht4;2, DNA and amino acid sequence determination and analysis, genetic organization, PHT4;2 is located adjacent to DEETIOLATED2 (DET2) on chromosome 2 (loci At2g38060 and At2g38050, respectively), with 550 bp between the PHT4;2 stop codon and the DET2 translation start site, quantitative RT-PCR expression analysis, recombinant expression of the processed enzyme
Names used: PHT4;2; plastid-localized Pi transporter

Sun, S.; Gu, M.; Cao, Y.; Huang, X.; Zhang, X.; Ai, P.; Zhao, J.; Fan, X.; Xu, G. A constitutive expressed phosphate transporter, OsPht1;1, modulates phosphate uptake and translocation in Pi-replete rice (2012), Plant Physiol., 159, 1571-1581.
Organisms: Oryza sativa
Natural substrates and products: ATP + H2O + phosphate/out -> ADP + phosphate + phosphate/in
KM: OsPT1 follows Michaelis-Menten kinetics; 0.177 mM for phosphate/out (pH and temperature not specified in the publication)
Function: evolution (OsPT1 belongs to the Pht1 family, like OsPT8 and OsPT4); malfunction (over-expression or knockdown of OsPT1 cause altered phosphate concentration and uptake rate and distribution in phosphate-replete rice, as well as Pi uptake-elicited changes in the root cell membrane potential. Changes in expression affects root growth and root hair development); OsPT1 expression is not significantly regulated by phosphate-supply level in the transgenic rice plants. Expression of OsPT1 is upregulated in rice phosphate accumulator mutant (ospho2) and not altered in phosphate starvation responsive mutant (osphr2); physiological function (constitutive expressed phosphate transporter, OsPht1;1, modulates phosphate uptake and translocation in phosphate-repleted rice plants)
Expression: up-regulated (OsPT1 expression is strongly enhanced by mutation of phosphate over-accumulator 2, OsPHO2, but not by phosphate starvation response 2, OsPHR2. OsPT8 and OsPT4 are significantly and moderately upregulated, respectively, in OsPT1 overexpressing plants)
Localisation: membrane
Source tissue: epidermal cell; leaf (young); the expression pattern of OsPT1 is constitutive independent of phosphate supply, expression analysis of OsPT1 by semi-quantitative RT-PCR; root (roots and the root-shoot junctions, expression in epidermal, cortical, and stele cells, OsPht1;1 is one of the 13 Pht1 Pi transporters in rice, expressed abundantly and constitutively in various cell types of both roots and shoots independent of phosphate supply condition); root hair; shoot (OsPht1;1is one of the 13 Pht1 Pi transporters in rice, expressed abundantly and constitutively in various cell types of both roots and shoots independent of phosphate supply condition)
Variants: transgenic plants of OsPT1 overexpression lines and RNA-interference knockdown lines contain significantly higher and lower phosphate concentration, respectively, respectively, compared to that of wild-type control. OsPT1 is able to complement the nH+/phosphate co-transporter activities in a yeast mutant MB192 strain defective in phosphate-uptake. No significant difference of phosphate concentration in the roots of OsPT1-Ox1, OsPT1-Ri1 and wild-type irrespective of phosphate supply levels
Cloning: OsPT1 semi-quantitative RT-PCR and real time quantitative RT-PCR expression analyses
Names used: OsPht1;1; OsPT1; OsPT4; OsPT8; Pi transporter

Wu, Z.; Zhao, J.; Gao, R.; Hu, G.; Gai, J.; Xu, G.; Xing, H. Molecular cloning, characterization and expression analysis of two members of the Pht1 family of phosphate transporters in Glycine max (2011), PLoS ONE, 6, e19752.
Organisms: Glycine max, Glycine max gantai
Protein: PHT1-5 (C0LZ80), PT1 (F5A0U7) (PHT1-5 (C0LZ80): GmPT2; PT1 (F5A0U7): GmPT1) [Glycine max, Glycine max gantai]
Natural substrates and products: ATP + H2O + phosphate/out -> ADP + phosphate + phosphate/in (as phosphate/proton cotransport mechanism) [Glycine max, Glycine max gantai]
Function: metabolism (phosphate transporter mechanism in the plant cell, overview. When the supply of phosphate is limited, plants grow more roots, increase the rate of phosphate uptake by roots from soil solution, retranslocate phosphate from older leaves, and deplete the vacuolar stores of phosphate. There is also significant retranslocation of phosphate in the phloem from older leaves to the growing shoot and from the shoot to the root) [Glycine max]; physiological function (GmPT1 is a low-affinity phosphate transporter, the enzyme is important in phosphate uptake by roots and translocation within the plant, presumed to occur via a phosphate/proton cotransport mechanism) [Glycine max]; physiological function (GmPT2 is a low-affinity phosphate transporter, the enzyme is important in phosphate uptake by roots and translocation within the plant, presumed to occur via a phosphate/proton cotransport mechanism) [Glycine max]
Localisation: plasma membrane [Glycine max]
Source tissue: leaf [Glycine max]; seedling [Glycine max]
Cloning: GmPT1, DNA and amino acid sequence determination and analysis, phylogenetic analysis, expression in yeast MB192 mutant cells, expression as GFP-tagged protein in onion epidermal cells from chimeric gene CaMV35S-GmPT1 introduced into the cells by a particle bombardment system [Glycine max]; GmPT2, DNA and amino acid sequence determination and analysis, phylogenetic analysis, expression in yeast MB192 mutant cells, expression as GFP-tagged protein in onion epidermal cells from chimeric gene CaMV35S-GmPT1 introduced into the cells by a particle bombardment system [Glycine max]
Names used: GmPT1 [Glycine max]; GmPT2 [Glycine max]; Pi transporter [Glycine max]

Pumplin, N.; Zhang, X.; Noar, R.D.; Harrison, M.J. Polar localization of a symbiosis-specific phosphate transporter is mediated by a transient reorientation of secretion (2012), Proc. Natl. Acad. Sci. USA, 109, E665-E672.
Organisms: Medicago truncatula, Medicago truncatula A17
Protein: cv. Jemalong [Medicago truncatula, Medicago truncatula A17]
Function: metabolism (the enzyme is involved in arbuscular mycorrhizal, AM, symbiosis,. During arbuscular mycorrhizal symbiosis, the AM fungus colonizes the root cortical cells where it forms branched hyphae called arbuscules that function in nutrient exchange with the plant. Each arbuscule is enveloped in a plant membrane, the periarbuscular membrane, that contains a unique set of proteins including phosphate transporters such as MtPT4 that are essential for symbiotic phosphate transport) [Medicago truncatula]
Localisation: during arbuscule formation, secretion of newly synthesized phosphate transporters is directed predominantly toward the developing periarbuscular membrane and not toward the plasma membrane. Subcellular enzyme expression patterns, overview. Correct localization of MtPT4 is regulated by a polarization of the bulk secretory pathway favoring vesicle fusion with the developing periarbuscular membrane rather than with the plasma membrane, and that there is a coincident change in the newly synthesized protein cargo entering into the secretion system [Medicago truncatula]; periarbuscular membrane (MtPT4 and MtPT1, physically continuous with the plasma membrane of the cortical cell, MtPT4 is located only in the domain around the arbuscule branches, targeting of MtPT4 to the periarbuscular membrane, mechanism by precise temporal expression coupled with a transient reorientation of secretion and alterations in the protein cargo entering the secretory system of the colonized root cell, overview) [Medicago truncatula]
Variants: S115F (mutant MtPT4S115F is retained in the endomembrane system and colocalizes with endoplasmic reticulum and trans-Golgi network markers. Mutation of this residue disrupts a conserved process in phosphate transporter trafficking) [Medicago truncatula]; S117F (mutant MtPT1S117F is retained in the endomembrane system and colocalizes with endoplasmic reticulum and trans-Golgi network markers. Mutation of this residue disrupts a conserved process in phosphate transporter trafficking) [Medicago truncatula]
Cloning: MtPT4-GFP and MtPT1 expression from the MtPT4 and MtPT1 promoter, respectively, in Medicago truncatula plants in the periarbuscular membrane, and from the 35S promoter in roots and in the vacuole of vascular tissue cells. The plasma membrane GFP signal appears substantially weaker in cells harboring arbuscules than in other cortical cells. MtPT1-GFP fusions were expressed from the MtBcp1 promoter, which is active in cortical cells both before and during arbuscule formation. Phenotype of roots expressing pMtBcp1:MtPT4-GFP, overview [Medicago truncatula]
Names used: mTPT1 [Medicago truncatula]; MtPT4 [Medicago truncatula]; symbiosis-specific phosphate transporter [Medicago truncatula]

Liu, P.; Chen, S.; Song, A.; Zhao, S.; Fang, W.; Guan, Z.; Liao, Y.; Jiang, J.; Chen, F. A putative high affinity phosphate transporter, CmPT1, enhances tolerance to Pi deficiency of chrysanthemum (2014), BMC Plant Biol., 14, 18.
Organisms: Chrysanthemum x morifolium
Protein: cultivar Nannongyinshan
Natural substrates and products: ATP + H2O + phosphate/out -> ADP + phosphate + phosphate/in
KM: 0.0352 mM for phosphate/out (pH and temperature not specified in the publication)
Function: physiological function (under both phosphate sufficient and deficient conditions, transgenic plants constitutively expressing the enzyme grew taller than the non-transformed wild type, produce a greater volume of roots, accumulate more biomass and take up more phosphate)
Source tissue: not expressed in leaves; root (high expression); stem (low expression)
Subunits: x * 57970, calculated from amino acid sequence
Molecular weight: 57970 Da (x * 57970, calculated from amino acid sequence)
pI: 8.6 (calculated from amino acid sequence)
Cloning: expressed in yeast strain MB192
Names used: high affinity phosphate transporter; phosphate transporter 1; Pht1 Pi transporter; PT1

Lapis-Gaza, H.R.; Jost, R.; Finnegan, P.M. Arabidopsis phosphate transporter1 genes PHT1;8 and PHT1;9 are involved in root-to-shoot translocation of orthophosphate (2014), BMC Plant Biol., 14, 334.
Organisms: Arabidopsis thaliana
Protein: ecotype Col-0
Natural substrates and products: ATP + H2O + phosphate/out -> ADP + phosphate + phosphate/in
Function: physiological function (the enzyme is involved in the translocation of phosphate from the root to the shoot but not from the soil solution into the root)
Source tissue: root; shoot
Names used: PHT1; PHT1;8; PHT1;9

Wang, G.; Zhang, C.; Battle, S.; Lu, H. The phosphate transporter PHT4;1 is a salicylic acid regulator likely controlled by the circadian clock protein CCA1 (2014), Front. Plant Sci., 5, 701.
Organisms: Arabidopsis thaliana
Protein: ecotype Col-0
Natural substrates and products: ATP + H2O + phosphate/out -> ADP + phosphate + phosphate/in
Function: physiological function (phosphate transporter PHT4;1 is a salicylic acid regulator acting independently of several known salicylic acid genes)
Expression: up-regulated (circadian expression of phosphate transporter gene pht4;1 is dependent on the protein circadian clock associated 1)
Names used: phosphate transporter PHT4;1

Chen, G.; Yan, W.; Yang, S.; Wang, A.; Gai, J.; Zhu, Y. Overexpression of rice phosphate transporter gene OsPT2 enhances tolerance to low phosphorus stress in soybean (2015), J. Agric. Sci. Technol., 17, 469-482.
Organisms: Oryza sativa
Natural substrates and products: ATP + H2O + phosphate/out -> ADP + phosphate + phosphate/in
Function: physiological function (overexpression of the rice phosphate transporter gene PT2 enhances tolerance to low phosphorus stress in soybean and improves phosphate acquisition and seed yield)
Source tissue: leaf; root
Cloning: expressed in Glycine max cultivar Xinliaoxian
Names used: phosphate transporter; PT2

Park, Y.; Bang, I. Bacterial phosphate homeostasis: Role of phosphate transporters (2012), Korean J. Microbiol., 48, 57-65.
Organisms: Arthrobacter sp., Escherichia coli, Mycolicibacterium smegmatis, Myxococcus xanthus, Pseudomonas aeruginosa, Rhodobacter capsulatus
Natural substrates and products: ATP + H2O + phosphate/out -> ADP + phosphate + phosphate/in [Escherichia coli, Mycolicibacterium smegmatis, Pseudomonas aeruginosa, Rhodobacter capsulatus, Myxococcus xanthus, Arthrobacter sp.]
Names used: GlpT [Pseudomonas aeruginosa, Myxococcus xanthus]; Pit [Escherichia coli, Mycolicibacterium smegmatis, Rhodobacter capsulatus, Arthrobacter sp.]; Pst [Escherichia coli]; UhpT [Pseudomonas aeruginosa]; YjbB [Escherichia coli]

Xie, X.; Huang, W.; Liu, F.; Tang, N.; Liu, Y.; Lin, H.; Zhao, B. Functional analysis of the novel mycorrhiza-specific phosphate transporter AsPT1 and PHT1 family from Astragalus sinicus during the arbuscular mycorrhizal symbiosis (2013), New Phytol., 198, 836-852.
Organisms: Astragalus sinicus
Protein: PT1 (K0I2D6), PT4 (K0IIN5)
Natural substrates and products: ATP + H2O + phosphate/out -> ADP + phosphate + phosphate/in
Function: malfunction (knockdown of isoform PT1 leads to degenerating or dead arbuscule phenotypes); malfunction (knockdown of isoform PT4 leads to degenerating or dead arbuscule phenotypes); isoform PT1 is not required for symbiotic phosphate uptake; physiological function (isoform PT4 is required for symbiotic phosphate uptake)
Expression: up-regulated (enzyme expression is triggered in phosphate-starved mycorrhizal roots)
Localisation: plasma membrane
Source tissue: mycorrhiza
Names used: phosphate transporter; PHT1; PT1 (isoform); PT4 (isoform)

DiTusa, S.F.; Fontenot, E.B.; Wallace, R.W.; Silvers, M.A.; Steele, T.N.; Elnagar, A.H.; Dearman, K.M.; Smith, A.P. A member of the phosphate transporter 1 (Pht1) family from the arsenic-hyperaccumulating fern Pteris vittata is a high-affinity arsenate transporter (2016), New Phytol., 209, 762-772.
Organisms: Pteris vittata
Substrates and products: ATP + H2O + arsenate/out -> ADP + phosphate + arsenate/in (the affinity of Pht1;3 for arsenate is much greater than for phosphate); ATP + H2O + phosphate/out -> ADP + phosphate + phosphate/in
Function: physiological function (the enzyme contributes to the enhanced arsenate uptake capacity and affinity exhibited by Pteris vittata)
Expression: up-regulated (in gametophytes, Pht1;3 transcript levels increase in response to phosphate deficiency and arsenate exposure)
Cloning: expressed in Saccharomyces cerevisiae and Nicotiana benthamiana leaves
Names used: phosphate transporter 1; Pht1;3

Wang, X.; Wang, Y.; Pineros, M.A.; Wang, Z.; Wang, W.; Li, C.; Wu, Z.; Kochian, L.V.; Wu, P. Phosphate transporters OsPHT1;9 and OsPHT1;10 are involved in phosphate uptake in rice (2014), Plant Cell Environ., 37, 1159-1170.
Organisms: Oryza sativa
Protein: Oryza sativa subsp. japonica variety Nipponbare
Natural substrates and products: ATP + H2O + phosphate/out -> ADP + phosphate + phosphate/in
Function: malfunction (although no alterations in phosphate concentration is in isoform PT9 or PT10 knockdown plants, a significant reduction in phosphate concentration in both shoots and roots is observed in double-knockdown plants grown under both high- and low-phosphate conditions); physiological function (isoforms PT9 and PT10 redundantly function in phosphate uptake)
Expression: up-regulated (enzyme expression is specifically induced by phosphate starvation)
Source tissue: leaf; mesophyll; root (expressed in root epidermis, root hairs and lateral roots); vasculature
Cloning: expressed in yeast MB192 strain and Xenopus laevis oocytes
Names used: phosphate transporter; PHT1;10; PHT1;9; PT10 (isoform); PT9 (isoform)

Cardona-Lopez, X.; Cuyas, L.; Marin, E.; Rajulu, C.; Irigoyen, M.L.; Gil, E.; Puga, M.I.; Bligny, R.; Nussaume, L.; Geldner, N.; Paz-Ares, J.; Rubio, V. ESCRT-III-Associated Protein ALIX mediates high affinity phosphate transporter trafficking to maintain phosphate homeostasis in Arabidopsis (2015), Plant Cell, 27, 2560-2581.
Organisms: Arabidopsis thaliana
Substrates and products: ALIX protein regulates vacuolar degradation of enzyme variant PHT1;1; products: (not stated)
Localisation: plasma membrane
Subunits: x * 100000, green fluorescent protein-tagged enzyme, SDS-PAGE
Molecular weight: 100000 x * 100000, green fluorescent protein-tagged enzyme, SDS-PAGE
Names used: phosphate transporter; PHT1;1

Muehe, E.; Eisele, J.; Daus, B.; Kappler, A.; Harter, K.; Chaban, C. Are rice (Oryza sativa L.) phosphate transporters regulated similarly by phosphate and arsenate? A comprehensive study (2014), Plant Mol. Biol., 85, 301-316.
Organisms: Oryza sativa
Protein: cultivar Gladia
Natural substrates and products: ATP + H2O + phosphate/out -> ADP + phosphate + phosphate/in
Expression: down-regulated (in roots, expression of isoform PT2 and PT3 is strongly inhibited by 0.01 and 0.1 mM As(V) treatment); up-regulated (expression of isoform PT13 is induced by 0.01 and 0.1 mM As(V) treatment, while isoforms PT5 and PT10 are induced only by 0.1 mM As(V))
Source tissue: root (isoforms PT1, PT2, PT3, PT4, PT5, PT6, PT8, PT9 and PT10 are preferentially expressed in roots); shoot (isoforms PT1, PT2, PT3, PT4, PT5, PT7, PT8, PT6, and PT12 are expressed in shoots)
Names used: phosphate transporter; PT1 (isoform); PT10 (isoform); PT12 (isoform); PT13 (isoform); PT2 (isoform); PT3 (isoform); PT4 (isoform); PT5 (isoform); PT6 (isoform); PT8 (isoform); PT9 (isoform)

Ren, F.; Zhao, C.Z.; Liu, C.S.; Huang, K.L.; Guo, Q.Q.; Chang, L.L.; Xiong, H.; Li, X.B. A Brassica napus PHT1 phosphate transporter, BnPht1;4, promotes phosphate uptake and affects roots architecture of transgenic Arabidopsis (2014), Plant Mol. Biol., 86, 595-607.
Organisms: Brassica napus
Protein: cultivar Westar
Natural substrates and products: ATP + H2O + phosphate/out -> ADP + phosphate + phosphate/in
Expression: up-regulated (the Pht1;4 induction by phosphate deficiency is dependent on the existence of sugar)
Localisation: plasma membrane (transmembrane protein)
Source tissue: root
Names used: high-affinity Pi transporter; PHT1; Pht1;4

Qin, L.; Zhao, J.; Tian, J.; Chen, L.; Sun, Z.; Guo, Y.; Lu, X.; Gu, M.; Xu, G.; Liao, H. The high-affinity phosphate transporter GmPT5 regulates phosphate transport to nodules and nodulation in soybean (2012), Plant Physiol., 159, 1634-1643.
Organisms: Glycine max
Protein: PHT1-4 (C3UZD2)
Natural substrates and products: ATP + H2O + phosphate/out -> ADP + phosphate + phosphate/in
Function: physiological function (the high-affinity phosphate transporter PT5 regulates phosphate transport to nodules and nodulation in soybean. The enzyme controls phosphate entry from roots to nodules, is critical for maintaining phosphate homeostasis in nodules, and subsequently regulates soybean nodulation and growth performance)
Expression: up-regulated (enzyme expression is elevated in response to low phosphate)
Source tissue: root (enzyme expression occurs principally in the junction area between roots and young nodules)
Cloning: expressed in yeast strain MN192
Names used: high-affinity phosphate transporter; PT5

Jia, F.; Wan, X.; Zhu, W.; Sun, D.; Zheng, C.; Liu, P.; Huang, J. Overexpression of mitochondrial phosphate transporter 3 severely hampers plant development through regulating mitochondrial function in Arabidopsis (2015), PLoS ONE, 10, e0129717.
Organisms: Arabidopsis thaliana
Protein: MPT3 (Q9FMU6) (ecotype Columbia)
Natural substrates and products: ATP + H2O + phosphate/out -> ADP + phosphate + phosphate/in
Function: malfunction (enzyme overexpression gives rise to multiple developmental defects including curly leaves with deep color, dwarfed stature, and reduced fertility. MPT3 overexpressing plants also accumulate higher ATP content, faster respiration rate and more reactive oxygen species than wild type plants)
Localisation: mitochondrial membrane
Names used: MPT3; phosphate transporter 3

Gonzalez, D.; Richez, M.; Bergonzi, C.; Chabriere, E.; Elias, M. Crystal structure of the phosphate-binding protein (PBP-1) of an ABC-type phosphate transporter from Clostridium perfringens (2014), Sci. Rep., 4, 6636.
Organisms: Clostridium perfringens
Protein: A0A0H2YSI2
Natural substrates and products: ATP + H2O + phosphate/out -> ADP + phosphate + phosphate/in
Substrates and products: ATP + H2O + arsenate/out -> ADP + phosphate + arsenate/in (the enzyme has about 150fold lower affinity for arsenate compared to phosphate)
Crystal structure: in complex with phosphate, sitting drop vapor diffusion method, using 0.1 M sodium acetate, 0.2 M zinc acetate pH 4.5, and 10% (w/v) PEG 3000
Cloning: expressed in Escherichia coli BL21(DE3)-pGro7/GroEL cells
Purification: HisTrap nickel affinity column chromatography and Superdex 75 gel filtration
Names used: high affinity phosphate-binding protein; PBP-1

Penaloza, E.; Santiago, M.; Cabrera, S.; Munoz, G.; Corcuera, L.; Silva, H. Characterization of the high-affinity phosphate transporter PHT1;4 gene promoter of Arabidopsis thaliana in transgenic wheat (2017), Biol. Plant., 61, 453-462 .
Organisms: Arabidopsis thaliana
Protein: ecotype Columbia
Natural substrates and products: ATP + H2O + phosphate-[phosphate-binding protein][side 1] -> ADP + phosphate + phosphate[side 2] + [phosphate-binding protein][side 1]
Source tissue: seedling
Cloning: expressed in Triticum aestivum cultivar Bobwhite
Names used: phosphate transporter; Pht1;4

Karlsson, P.M.; Herdean, A.; Adolfsson, L.; Beebo, A.; Nziengui, H.; Irigoyen, S.; Uennep, R.; Zsiros, O.; Nagy, G.; Garab, G.; Aronsson, H.; Versaw, W.K.; Spetea, C. The Arabidopsis thylakoid transporter PHT4;1 influences phosphate availability for ATP synthesis and plant growth (2015), Plant J., 84, 99-110 .
Organisms: Arabidopsis thaliana
Protein: ANTR1 (O82390) (cultivar Landsberg erecta)
Natural substrates and products: ATP + H2O + phosphate-[phosphate-binding protein][side 1] -> ADP + phosphate + phosphate[side 2] + [phosphate-binding protein][side 1]
Function: physiological function (the enzyme plays an important role in chloroplast phosphate compartmentation and ATP synthesis, which affect plant growth, and also maintains the ionic environment of thylakoids)
Localisation: chloroplast; thylakoid membrane
Source tissue: leaf
Names used: phosphate transporter; PHT4;1

Vuppada, R.; Hansen, C.; Strickland, K.; Kelly, K.; McCleary, W. Phosphate signaling through alternate conformations of the PstSCAB phosphate transporter (2018), BMC Microbiol., 18, 008.
Organisms: Escherichia coli, Escherichia coli BW25113
Function: metabolism (the alternating conformations of the PstSCAB transporter are sensed by PhoR and PhoU. The sensory mechanism controls the alternate autokinase and phospho-PhoB phosphatase activities of PhoR, which ultimately control the signaling state of the response regulator PhoB) [Escherichia coli]
Variants: E179Q (mutation predicted to lock the PstB protein in either of two conformations. Mutation is predicted to reside in an outward-facing, closed conformation and signals phosphate starvation. Mutant does not show phosphate transport) [Escherichia coli]; Q160K (mutation predicted to lock the PstB protein in either of two conformations. Mutation is predicted to reside in an inward-facing, open conformation and signals phosphate sufficiency. Mutant does not show phosphate transport) [Escherichia coli]
Names used: PstSCAB [Escherichia coli]

Zhu, X.; Boulet, A.; Buckley, K.; Phillips, C.; Gammon, M.; Oldfather, L.; Moore, S.; Leary, S.; Cobine, P. Mitochondrial copper and phosphate transporter specificity was defined early in the evolution of eukaryotes (2021), eLife, 10, 1-65.
Organisms: Mus musculus
Protein: Slc25a3 (Q8VEM8)
Substrates and products: protein SLC25A3 transports both copper and phosphate
Localisation: mitochondrion
Variants: H75A (mutation abolishes mitchondrial transport of phosphate); L175A (mitochondrial transport of phosphate but not of Cu is compromised in the mutant. L175A mutant protein is present in mitochondria and increases steady-state COX1 levels)
Names used: SLC25A3

Ahmad, I.; Rawoof, A.; Islam, K.; Momo, J.; Ramchiary, N. Identification and expression analysis of phosphate transporter genes and metabolites in response to phosphate stress in Capsicum annuum (2021), Environ. Exp. Bot., 190, 104597.
Organisms: Capsicum annuum
Function: evolution (a total of 28 phosphate transporter isoforms are identified, belonging to the PHT1, PHT2, PHT3, CaPHT4, PHT5 and PHO family)
Expression: during phosphate-stress conditions, isoforms PHT1:3 to PHT1:7, PHT3:1 to PHT3:4 and six members of PHO family show differential expression patterns between leaf and root tissues
Source tissue: leaf; root
Crystal structure: homology modelling of phosphate transporter isoforms PHT1, PHT2, PHT3, PHT4, PHT5 and of the PHO family